Molecular landscape of IL-17A-driven inflammation and mechanisms of corticosteroid resistance in COPD
Dual role of IL-17A in COPD: amplifier of inflammatory cascades and mediator of airway remodeling and alveolar destruction. Lanying Zhang, et al. Front Immunol. 2026 May 29;17(NA). PMC13259737, F1

The molecular landscape of IL-17A-driven inflammation and mechanisms of corticosteroid resistance in COPD. Environmental triggers including bacteria and cigarette smoke (CS), alongside gut-lung axis dysbiosis, induce Treg inhibition and drive IL-17A production from Th17 and γδ T cells. Upon binding to the IL-17RA/RC complex, the adaptor protein ACT1 orchestrates an intracellular signaling split. (Left) The classical NF-κB transcriptional pathway operates through bidirectional crosstalk with IL-17A signaling. TNF-α (via TNFR/TRADD) and IL-1β (via IL-1R/MyD88) provide convergent NF-κB activation, initiating primary transcription. IL-17A amplifies this output: accumulated IκBζ associates with NF-κB and C/EBPβ to induce ELF3, activating secondary response genes. NF-κB-dependent IL-6 activates STAT3, which prolongs NF-κB nuclear retention, establishing an IL-6 amplifier loop. In the reverse direction, NF-κB drives local IL-17A/F expression, completing a bidirectional self-perpetuating circuit. This transcriptional branch remains sensitive to glucocorticoid receptor (GR)-mediated transrepression. (Right) Conversely, the corticosteroid-resistant pathway is driven by ACT1-mediated signaling, promoting the stabilization of pro-inflammatory mRNAs through the RNA-binding protein Arid5a. Arid5a competitively displaces the ribonuclease Regnase-1, preventing mRNA degradation. These two branches operate in parallel: the NF-κB/IκBζ transcriptional loop generates new pro-inflammatory transcripts, while ACT1/Arid5a-mediated mRNA stabilization preserves the existing cytoplasmic mRNA pool. Since GR transrepression acts primarily at nuclear transcriptional initiation, neither layer is effectively suppressed by corticosteroids, establishing the molecular basis for corticosteroid insensitivity in neutrophilic COPD. ACT1, Activating transcription factor 1; Arid5a, AT-rich interactive domain-containing protein 5A; C/EBPβ, CCAAT/enhancer-binding protein beta; COPD, Chronic obstructive pulmonary disease; CS, Cigarette smoke; CSE, Cigarette smoke extract; CXCL1, C-X-C motif chemokine ligand 1; CXCL8, C-X-C motif chemokine ligand 8 (also known as IL-8); ELF3, E74-like factor 3; GCs, Glucocorticoids; GR, Glucocorticoid receptor; IL-6, Interleukin-6; IL-17A, Interleukin-17A; IL-17RA/RC, Interleukin-17 receptor A and C complex; IL-1β, Interleukin-1 beta; IL-1R, Interleukin-1 receptor; IκBζ, Inhibitor of nuclear factor kappa-B zeta (encoded by NFKBIZ); mRNA, Messenger RNA; MyD88, Myeloid differentiation primary response 88; NF-κB, Nuclear factor kappa-light-chain-enhancer of activated B cells; Regnase-1, Regulatory RNase 1; SCFAs, Short-chain fatty acids; STAT3, Signal transducer and activator of transcription 3; Th17, T helper 17 cells; TNF-α, Tumor necrosis factor alpha; TNFR, Tumor necrosis factor receptor; TRADD, TNFR1-associated death domain protein; Treg, Regulatory T cells; 3’-UTR, 3’ untranslated region; γδ T cells, Gamma delta T cells

Automatic matches of the figure's words to Homo sapiens gene names (unchecked): IL17RC, TRADD, MYD88, ELF3, ARID5A, CS, STAT3, GCGR, CXCL1, CXCL8
